Ononin (cpd07395) in ModelSEED biochemistry

formula C22H22O9, charge 0, mass 430.0; SMILES COc1ccc(-c2coc3cc(O[C@@H]4O[C@H](CO)[C@@H](O)[C@H](O)[C@H]4O)ccc3c2=O)cc1; InChIKey MGJLSBDCWOSMHL-MIUGBVLSSA-N

Synonyms: 3-(4-methoxyphenyl)-4-oxo-4H-chromen-7-yl beta-D-glucopyranoside; 3-(4-methoxyphenyl)-7-[(2S,3R,4S,5S,6R)-3,4,5-trihydroxy-6-(hydroxymethyl)oxan-2-yl]oxychromen-4-one; 4'-methoxyisoflavone-7-O-beta-D-glucopyranoside; Formononetin 7-O-glucoside; Formononetin glucoside; formononetin 7-O-beta-D-glucopyranoside; formononetin 7-O-beta-glucoside; formononetin 7-O-glucoside

KEGG C10509; MetaCyc ONONIN; ChEBI 7775

Formed in:
- UDP-glucose + Formononetin <=> UDP + Ononin (rxn07543, EC 2.4.1.170)
- Formononetin => Ononin (rxn07547)
- Formononetin + UDP-GLUCOSE <=> UDP + Ononin (rxn24007, EC 2.4.1.170)
- H2O + formononetin-7-O-glucoside-6''-malonate => H+ + Malonate + Ononin (rxn24009)
- 11 H+ + 11 Formononetin => 8 Ononin (rxn31525)
Consumed in:
- Malonyl-CoA + Ononin <=> CoA + Formononetin 7-O-glucoside-6''-O-malonate (rxn07545, EC 2.3.1.115)
- Ononin => Formononetin 7-O-glucoside-6''-O-malonate (rxn07546)
- H2O + ATP + Malonyl-CoA + Ononin <=> CoA + PPi + AMP + H+ + formononetin-7-O-glucoside-6''-malonate (rxn24008, EC 2.3.1.115)
- H2O + Ononin <=> H+ + beta-D-Glucose + Formononetin (rxn24010)
- H2O + Ononin <=> D-Glucose + H+ + Formononetin (rxn43838)
- Malonyl-CoA + Ononin <=> CoA + formononetin-7-O-glucoside-6''-malonate (rxn48392)